Aromatase Inhibition leading to Ovulation Inhibition and Decreased Fertility in Female Rats
Adverse outcome pathway 153, AOP-Wiki. Short name: Aromatase Inhibition in Female Rats

Events in order:
1. Molecular initiating event: Inhibition of Aromatase Enzyme, Chemical exposure during critical window of estrous cycle between diestrus 2 and proestrus inhibits aromatase conversion of testosterone to estradiol [molecular level]
2. Key event: Reduction, 17beta-estradiol synthesis by ovarian granulosa cells [cellular level]
3. Key event: Reduction, Plasma 17beta-estradiol concentrations [organ level]
4. Key event: Decrease, E2 blood concentrations at hypothalamus [tissue level]
5. Key event: Decreased, release of kisspeptin from anteroventral periventricular nucleus (AVPV) neurons [cellular level]
6. Key event: Decreased GnRH Release, Decreased Kisspeptin stimulation of GnRH neurons [cellular level]
7. Key event: Decreased LH release from Anterior Pituitary, Decreased GnRH stimulation of Anterior Pituitary Gonadotrophs [cellular level]
8. Key event: Ovulation of oocytes Reduced, Delayed, or Blocked, Decrease or delay in LH surge required for ovulation [individual level]
9. Adverse outcome: Decreased fertility, Reduced number of oocytes ovulated [individual level]

Prototypical stressors: Letrozole (CAS 112809-51-5, 102676-47-1); Fadrozole (CAS 102676-47-1); 1,2,4-triazole